FOXB2: pathway-derived functional interactions
Reactome functional interaction network. Organism: Homo sapiens.

- FOXB2 is acted on by [expression control] CTBP2.